A summary of the antioxidant strategies in vivant
Flavonoids and Melanins: A Common Strategy across Two Kingdoms. Giorgia Carletti, et al. Int J Biol Sci. 2014;10(10):1159-1170. PMC4261200, F5

A summary of the antioxidant strategies in vivant. Flavonoid core, even if possess aromatic rings as the other antioxidant molecules, does not share other structural characteristics with MAAs, betalains, and melanins and does not contain nitrogen. Metabolic pathway of betalains and melanins are simple, several reaction are spontaneous, whereas flavonoid biosynthesis involves many reactions mediated by enzymes and several branches, that lead to several classes of flavonoids. It is interesting how the complexity of chemical molecules and the metabolic pathway follow an inverse proportion: melanins possess the most complex structure and the simplest biosynthetic pathway, the contrary occurs in the flavonoid metabolism. S: spontaneous chemical reaction.

Possible Mus musculus genes, matched automatically to the figure's text: oh, Dh, Coch
